Type: protein
Organism: Homo sapiens

Targets:
[this protein] is a component of [this protein]/TRF3 (complex). PMID 18851836
[this protein] is a component of TFIID (complex). PMID 27096372

Regulator: TAF3
Identifier: Q5VWG9
Protein name: Transcription initiation factor TFIID subunit 3